Organism: Escherichia coli K-12 MG1655
General function: transcription, DNA-templated

## Gene Ontology
Function: regulation of transcription, DNA-templated; transcription, DNA-templated

Protein: Cation transport regulator ChaB (chaB, b1217, UniProt P0AE63)